YNCK0010W (SGD:S000006774)
GO-CAM causal activity model. Organism: Saccharomyces cerevisiae S288C.

Annotated activities:
- YNCK0010W acts in translational elongation [curator inference: PMID 9023104]
- YNCK0010W has triplet codon-amino acid adaptor activity [match to sequence model: PMID 9023104]
Other statements:
- YNCK0010W (located in cytosol) [curator inference: PMID 9023104]